2,3-bisphosphoglycerate-independent phosphoglycerate mutase (gene GPMI, UniProt Q8A287, HMDBP13234); also called BPG-independent PGAM, Phosphoglyceromutase, iPGM

Organism: Bacteroides thetaiotaomicron VPI-5482
EC: 5.4.2.12
Specific function: Catalyzes the interconversion of 2-phosphoglycerate and 3-phosphoglycerate.
Domains: Metalloenzyme (PF01676), iPGM_N (PF06415)

Pathways
Biosynthesis of amino acids (map01230); Biosynthesis of secondary metabolites (map01110); Carbon metabolism (map01200); Glycine, serine and threonine metabolism (map00260); glycolysis; Glycolysis / Gluconeogenesis (map00010); Methane metabolism (map00680); Microbial metabolism in diverse environments (map01120)

Gene Ontology
Biological process: glycolysis; glucose catabolic process; cellular carbohydrate metabolic process
Cellular component: cytosol
Molecular function: manganese ion binding; 2,3-bisphosphoglycerate-independent phosphoglycerate mutase activity

References
PMID 12663928